EC 1.4.3.4: monoamine oxidase (BRENDA) (part 13 of 32)

Inhibitors (-) (continued):
- N-propargyl-l(R)-aminoindan (i.e. rasagiline. N-Propargyl-l(R)-aminoindan is well tolerated and effective in the treatment of early Parkinson's disease and as adjunctive treatment in levodopa-treated patients with Parkinson's disease experiencing motor fluctuations); Homo sapiens [Chen 2007]
- N1,N12-dibenzyldodecane-1,12-diamine; Homo sapiens [Bonaiuto 2013]
- N1-(3-aminopropyl)-N4-(3-((naphthalen-2-ylmethyl)amino)propyl)butane-1,4-diamine; Homo sapiens [Bonaiuto 2013]
- N1-(3-aminopropyl)-N4-(3-((pyridin-3-ylmethyl)amino)propyl)butane-1,4-diamine; Homo sapiens [Bonaiuto 2013]
- N1-(3-aminopropyl)-N4-(3-((thiophen-2-ylmethyl)amino)propyl)butane-1,4-diamine (mixed-type reversible inhibition with respect to isoform MAO-A and MAO-B; mixed-type reversible inhibition with respect to isoform MAO-A and MAO-B); Homo sapiens [Bonaiuto 2013]
- N1-benzyl-spermine; Homo sapiens [Bonaiuto 2013]
- naringenin (the content of naringenin in Mentha aquatica might explain its use in traditional medicine for depression-like conditions; the content of naringenin in Mentha aquatica might explain its use in traditional medicine for depression-like conditions); Rattus norvegicus [Olsen 2008]
- norharman (competitive reversible and potent inhibitor); Homo sapiens [Herraiz 2005]
- norharman (inhibition of MAO A; inhibition of MAO B); Homo sapiens [Herraiz 2006]
- NW 1772 (specific inhibitor of isoform MAO-B); Rattus norvegicus [Pisani 2013]
- o-eugenol (IC50: 0.101 mM, monoamine oxidase A; IC50: above 0.5 mM, monoamine oxidase B); Homo sapiens [Tao 2005]
- oleamide (inhibits MAO B); Homo sapiens [Edmondson 2009]
- p-(propylthio)-phenylisopropylamine; Homo sapiens [Cruz 2007]
- p-nitrobenzylamine (substrate for wild-type enzyme, competitive inhibitor for mutant enzyme Y435L); Homo sapiens [Li 2006]
- paragyline; Rattus norvegicus [Sunal 2007]
- Pargyline; Aspergillus niger, Rattus norvegicus, Homo sapiens [Schilling 1995, Veryovkina 1972, Balsa 1989, Hirashiki 1995, Ucar 2002, Gökhan-Kelekci 2007, Leonetti 2007, Sunal 2007, Upadhyay 2008b, Upadhyay 2008c, MacKenzie 2008b, Chimenti 2010a, Sun 2013, Koc 2014]
- Pargyline (MAO-B sensitive); Homo sapiens, Rattus norvegicus [Newton-Vinson 2000, McCauley 1978]
- Pargyline (construction of three TEMPO-conjugated pargyline analogues ParSL-1, ParSL-2, and ParSL-3, which differ in flexibility and substituent positions of the linkers connecting the TEMPO group to the pargyline phenyl ring. The variations in conformational flexibility and substituent position have profound effects in tuning the specificities of these analogues toward the MAO isoforms, inhibitor synthesis, overview; construction of three TEMPO-conjugated pargyline analogues ParSL-1, ParSL-2, and ParSL-3, which differ in flexibility and substituent positions of the linkers connecting the TEMPO group to the pargyline phenyl ring. The variations in conformational flexibility and substituent position have profound effects in tuning the specificities of these analogues toward the MAO isoforms, inhibitor synthesis, overview); Homo sapiens [Upadhyay 2009]
- Pargyline (inhibitor of MAO-A and MAO-B); Homo sapiens [Chimenti 2010b]
- Pargyline (inhibits MAO-A and MAO-B irreversibly); Homo sapiens [Chimenti 2009a]
- Pargyline (irreversible inhibitor); Rattus norvegicus [Hiro 1996]
- Pargyline (irreversible inhibitor. Pargyline + semicarbazide-induced reduction of fat deposition results from decreased food intake and from impaired MAO and SSAO-dependent lipogenic and antilipolytic actions of endogenous or alimentary amines); Rattus norvegicus [Carpene 2007]
- Pargyline (monoamine oxidase B); Rattus norvegicus [Palaska 2008]
- Pargyline (the experimentally tested model compound is docked computationally to the active site of the MAO-B enzyme. The AutoDock 3.0.5 program is employed to perform automated molecular docking. The free energies of binding and inhibition constants (Ki) of the docked compounds are calculated by the Lamarckian Genetic Algorithm of AutoDock 3.0.5. Excellent to good correlations between the calculated and experimental Ki values are obtained); Homo sapiens [Toprakci 2005]
- Pargyline (the irreversible and non-selective MAO inhibitor produces increases in 5-hydroxytryptamine syndrome in the 5-hydroxytryptamine-treated rats); Rattus norvegicus [Izumi 2007]
- ParSL (a pargyline based nitroxide spin labeled irreversible inhibitor, active site binding, structure, overview; a pargyline based nitroxide spin labeled irreversible inhibitor, active site binding, structure, overview); Homo sapiens, Rattus norvegicus [Upadhyay 2008c]
- pelargonidin; Homo sapiens [Dreiseitel 2009]
- pelargonidin 3-O,5-O-di-beta-D-glucoside; Homo sapiens [Dreiseitel 2009]
- peonidin; Homo sapiens [Dreiseitel 2009]
- peonidin-3-O-beta-D-glucoside; Homo sapiens [Dreiseitel 2009]
- petunidin; Homo sapiens [Dreiseitel 2009]
- Phenelzine; Rattus norvegicus, Homo sapiens [Carpene 2008, Goren 2010]
- Phenelzine (concentration-dependent inhibition); Homo sapiens [McDonald 2010]
- Phenelzine (the nonselective irreversible inhibitor of monoamine oxidase causes an increase in brain ornithine that is prevented by prior monoamine oxidase inhibition); Rattus norvegicus [MacKenzie 2008a]
- Phenelzine (weak inhibition of MAO-A); Rattus norvegicus [MacKenzie 2008b]
- phenelzine sulfate (mixed irreversible MAO inhibitors (MAOI-A/B) tranylcypromine hydrochloride and phenelzine sulfate. Treatment with monoamine oxidase inhibitors (contained in cigarette smoke) dramatically prolong the aversive state associated with nicotine withdrawal but have little effect on the somatic signs of nicotine withdrawal; mixed irreversible MAO inhibitors (MAOI-A/B) tranylcypromine hydrochloride and phenelzine sulfate. Treatment with monoamine oxidase inhibitors (contained in cigarette smoke) dramatically prolong the aversive state associated with nicotine withdrawal but have little effect on the somatic signs of nicotine withdrawal); Rattus norvegicus [Guillem 2008]
- pheniprazine (i.e. (1-methyl-2-phenylethyl)hydrazine. As a reversible inhibitor it is selective towards rat liver MAO-A but the rate of irreversible inhibition of that enzyme is considerably slower; i.e. (1-methyl-2-phenylethyl)hydrazine. Mechanism-based MAO inhibitor); Rattus norvegicus [Ramadan 2007]
- pheniprazine (i.e. (1-methyl-2-phenylethyl)hydrazine. Mechanism-based MAO inhibitor); Bos taurus [Ramadan 2007]
- phentermine; Homo sapiens, Rattus norvegicus [Cruz 2007, Wang 2007]
- phentermine (binding to the S209E mutant is reduced by 13fold compatred to the wild-type MAO A); Homo sapiens [Wang 2009a]
- phentermine (i.e. 2-methyl-1-phenyl-2-propanamine; i.e. 2-methyl-1-phenyl-2-propanamine); Homo sapiens [Ramsay 2018]
- phentermine (reversible inhibitor; reversible inhibitor); Rattus norvegicus [Wang 2009b]
- Phenylethylhydrazine; Rattus norvegicus, Sus scrofa [Tipton 1971]
- Phenylethylhydrazine (the mode of irreversible MAO inhibition involves covalent modification of the flavin coenzyme, overview; the three-dimensional structures of phenylethylhydrazine- and benzylhydrazine-inhibited MAO B show that alkylation occurs at the N5 position on the re-face of the covalent flavin with loss of the hydrazyl nitrogens, mechanism, the mode of irreversible MAO inhibition involves covalent modification of the flavin coenzyme, overview); Homo sapiens [Binda 2008]
- phenylhydrazine; Bos taurus [Dugal 1977]
- phenylhydrazine (weak binding; weak binding); Homo sapiens [Binda 2008]
- pioglitazone; Homo sapiens [Ramsay 2018]
- pirlindole (an MAO A specific reversible inhibitor); Homo sapiens [Wang 2009a]
- pirlindole mesylate; Danio rerio [Aldeco 2011]
- pirlindole mesylate (reversible enzyme-specific inhibitor); Rattus norvegicus [Wang 2011]
- Proflavin (irreversible inhibitor); Katsuwonus pelamis [Basova 2013b]
- Proflavine; Oncorhynchus keta [Basova 2015]
- pyronine G; Oncorhynchus keta [Basova 2015]
- pyronine G (irreversible inhibitor); Katsuwonus pelamis [Basova 2013b]
- R-(-)-deprenyl; Homo sapiens [Chimenti 2010a, Maccioni 2010]
- R-(-)-deprenyl (highly active with MAO-B); Homo sapiens [Chimenti 2009b]
- R-(-)-deprenyl (inhibitor of MAO-B); Homo sapiens [Chimenti 2010b]
- R-(-)-deprenyl (inhibits MAO-B irreversibly); Homo sapiens [Chimenti 2009a]
- R-(-)-deprenyl (inhibits both MAO-A and MAO-B); Homo sapiens [Alcaro 2010]
- R-deprenyl; Homo sapiens [BRENDA reference 712076]
- R-rasagiline; Homo sapiens [Chimenti 2010a]
- raisin extract; Homo sapiens [Herraiz 2007]
- rasagiline; Homo sapiens, Rattus norvegicus [Cruz 2007, Wang 2007, Speiser 2008, MacKenzie 2008b, Goren 2010, Sun 2013]
- rasagiline (an acetylenic compound that forms covalent adducts with the N5 of the covalent FAD of MAO-B, pharmacologically inert as MAO-A inhibitor. A rasagiline analog methylated on the amino moiety of the propargyline chain connecting the inhibitor to the flavin loses this characteristic specificity for MAO-B); Homo sapiens [Edmondson 2009]
- rasagiline (i.e. AGN 1135); Homo sapiens [Prins 2010]
- rasagiline (i.e. N-propargyl-1-R-aminoindan. Irreversible MAO B inhibitor. Rasagiline is initiated at 1 mg once-daily dosage as monotherapy in early Parkinsons disease patients and at 0.5-1 mg once-daily as adjunctive to levodopa in advanced Parkinsons disease patients. Rasagiline treatment is not associated with cheese effect and up to 20 mg per day is well tolerated. In Parkinsons disease patients with hepatic impairment, rasagiline dosage should be carefully adjusted. Rasagiline should not be administered with other MAO inhibitors and coadministration with certain antidepressants and opioids should be avoided. This drug provides an additional tool for Parkinsons disease therapy improvement in motor performance); Homo sapiens [Lecht 2007]
- rasagiline (inhibitor of MAO-B); Homo sapiens [Chimenti 2010b]
- rasagiline (inhibits MAO-B irreversibly); Homo sapiens [Chimenti 2009a]
- rasagiline (irreversible inhibitor of isoform MAO-B); Homo sapiens, Rattus norvegicus [Tzvetkov 2017]
- rasagiline (specific MAO-B inhibitor); Rattus norvegicus [Sampaio 2016]
- rhodiocyanoside A (compound from Rhodiola rosea extract, inhibits MAO B, not MAO A); Homo sapiens [van Diermen 2009]
- rhodioloside B (compound from Rhodiola rosea extract, inhibits MAO B, not MAO A); Homo sapiens [van Diermen 2009]
- Ro 19-6327; Homo sapiens [Gottowik 1993]
- Ro 41-1049; Homo sapiens [Gottowik 1993]
- Ro 41-1049 (potent); Rattus norvegicus [Guimaraes 2003]
- rosiridin (compound from Rhodiola rosea extract, inhibits both MAO A and MAO B); Homo sapiens [van Diermen 2009]
- safinamide; Papio sp., Homo sapiens [Manley-King 2009, Milczek 2011, Cheng 2019, Chirkova 2018, Ramsay 2018]
- safinamide (a very specific MAO B non-covalent inhibitor, may function effectively as a neuroprotectant); Homo sapiens [Edmondson 2009]
- safinamide (binds noncovalently to MAO B, occupying both the entrance and the substrate cavities); Homo sapiens [Binda 2007]
- safinamide (reversible inhibitor of isoform MAO-B); Homo sapiens, Rattus norvegicus [Tzvetkov 2017]
- salidroside (compound from Rhodiola rosea extract, inhibits MAO B, not MAO A); Homo sapiens [van Diermen 2009]
- sanguinarine; Pusa hispida ladogensis [Basova 2013a]
- selegiline; Bos taurus, Rattus norvegicus, Homo sapiens [La Regina 2007, Speiser 2008, Perez-Neri 2009, Goekhan-Kelekci 2009, Goren 2010, Mathew 2015, Cheng 2019]
- selegiline (administration of the irreversible and selective MAO-B inhibitor selegiline does not produce any increase in 5-hydroxytryptamine syndrome in the 5-hydroxytryptamine-treated rats, compared with the saline control); Rattus norvegicus [Izumi 2007]
- selegiline (an effective and well-tolerated monoamine oxidase inhibitor for the treatment of depression); Homo sapiens [Culpepper 2008]
- selegiline (irreversible cerebral MAO-B inhibitor); Mesocricetus auratus [Adjou 2008]
- selegiline (irreversible inhibitor of isoform MAO B); Homo sapiens [Bonaiuto 2013]
- selegiline (irreversible inhibitor of isoform MAO-B); Homo sapiens, Rattus norvegicus [Tzvetkov 2017]
- selegiline (specific MAO-B inhibitor); Rattus norvegicus [Sampaio 2016]
- selegiline (the MAO B inhibitor is efficacious in the therapeutic management of Parkinson's disease); Homo sapiens [Bortolato 2008]
- selegiline (the experimentally tested model compound is docked computationally to the active site of the MAO-B enzyme. The AutoDock 3.0.5 program is employed to perform automated molecular docking. The free energies of binding and inhibition constants (Ki) of the docked compounds are calculated by the Lamarckian Genetic Algorithm of AutoDock 3.0.5. Excellent to good correlations between the calculated and experimental Ki values are obtained); Homo sapiens [Toprakci 2005]
- selegilline (specific inhibitor of isoform MAO-B); Rattus norvegicus [Pisani 2013]
- sembragiline; Homo sapiens [Ramsay 2018]
- Semicarbazide; Bos taurus, Rattus norvegicus, Oncorhynchus keta [Dugal 1977, Ochiai 2006, Basova 2015]
- Semicarbazide (complete inhibition at 0.01 mM); Narcissus tazetta [Cui 2013]
- Sodium diethyldithiocarbamate (weak inhibition); Bos taurus [Erwin 1967]
- succinate; Rattus norvegicus [Dunkel 2008]
- syringic acid; Homo sapiens [Dreiseitel 2009]
- takrin; Oncorhynchus keta [Basova 2015]
- takrin (irreversible inhibitor); Katsuwonus pelamis [Basova 2013b]
- tert-butyl (2-[[2-(cyclohexylamino)-1-(3-hydroxyphenyl)-2-oxoethyl](phenyl)amino]-2-oxoethyl)carbamate (non-selective; non-selective); Rattus norvegicus [Sunal 2007]
- tert-butyl (2-[[2-(cyclohexylamino)-1-(3-hydroxyphenyl)-2-oxoethyl][2-(phenylcarbonyl)phenyl]amino]-2-oxoethyl)carbamate (selective for MAO-B); Rattus norvegicus [Sunal 2007]
- tetrahydroharmine (identification by HPLC-ESI-mass spectrometry); Homo sapiens [Herraiz 2010]
- tetrahydropyridines; Bos taurus [Kuttab 1994]
- tetrindole; Homo sapiens [Ramsay 2018]
- tetrindole (an MAO A specific reversible inhibitor); Homo sapiens [Wang 2009a]
- tetrindole (the inhibitor induces changes in the spectrum of MAO A, consistent with stacking of inhibitor with the flavin in the active site. Inhibitor stabilizes the semiquinone form of FAD during reduction of MAO A by dithionite and no further reduction of the inhibitor-MAO A complex occurs); Homo sapiens [Ramsay 2002]
- tetrindole mesylate; Danio rerio [Aldeco 2011]
- tetrindole mesylate (reversible enzyme-specific inhibitor); Rattus norvegicus [Wang 2011]
- toloxatone; Homo sapiens [Chimenti 2010a, Qhobosheane 2019, Chirkova 2018]
- toloxatone (inhibitor of MAO-A); Homo sapiens [Chimenti 2010b]
- toloxatone (inhibits MAO-A reversibly); Homo sapiens [Chimenti 2009a]
- trans,trans-farnesol (monoamine oxidase B); Homo sapiens [Hubalek 2005]
- trans-2,4,5-trimethoxypropenylbenzene (IC50: 0.124 mM, monoamine oxidase A; IC50: 0.338 mM, monoamine oxidase B); Homo sapiens [Tao 2005]
- trans-2-phenylcyclopropylamine (2-PCPA; 2-PCPA); Homo sapiens [Gooden 2008]
- trans-2-phenylcyclopropylamine (inhibits by covalent binding to the flavin ring); Homo sapiens [Binda 2003]
- trans-3-(2-thienyl)-2-(N-phenylthiocarbamoyl)-3,3a,4,5,6,7-hexahydro-2H-indazol; Rattus norvegicus [Goekhan-Kelekci 2009]
- trans-trans-1,4-diphenyl-1,3-butadiene; Homo sapiens [Binda 2003]
- tranylcypromine; Rattus norvegicus, Homo sapiens [Veryovkina 1972, Binda 2003, Edmondson 2009, Milczek 2011, Ramsay 2018]
- tranylcypromine (inactivation of recombinant human MAO-B with tranylcypromine results in the formation of a high affinity I2 site on the enzyme, measured as an increase in binding of 2-(2-benzofuranyl)-2-imidazoline. Inhibition by tranylcypromine results in displacement of Q206 and closure of the I199 gate); Homo sapiens [McDonald 2010]
- tranylcypromine (inhibition of MAO-B); Homo sapiens [Milczek 2008]
- tranylcypromine (nonselective inhibitor); Rattus norvegicus [Pisani 2013]
- tranylcypromine hydrochloride (mixed irreversible MAO inhibitors (MAOI-A/B) tranylcypromine hydrochloride and phenelzine sulfate. Treatment with monoamine oxidase inhibitors (contained in cigarette smoke) dramatically prolong the aversive state associated with nicotine withdrawal but have little effect on the somatic signs of nicotine withdrawal; mixed irreversible MAO inhibitors (MAOI-A/B) tranylcypromine hydrochloride and phenelzine sulfate. Treatment with monoamine oxidase inhibitors (contained in cigarette smoke) dramatically prolong the aversive state associated with nicotine withdrawal but have little effect on the somatic signs of nicotine withdrawal); Rattus norvegicus [Guillem 2008]
- triandrin (compound from Rhodiola rosea extract, inhibits MAO B, not MAO A); Homo sapiens [van Diermen 2009]
- tyrosol (compound from Rhodiola rosea extract, inhibits MAO B, not MAO A); Homo sapiens [van Diermen 2009]
- vanillic acid; Homo sapiens [Dreiseitel 2009]

References:
[Schilling 1995] Schilling, B.; Lerch, K. Amine oxidases from Aspergillus niger: identification of a novel flavin-dependent enzyme (1995), Biochim. Biophys. Acta, 1243, 529-537.
[Erwin 1967] Erwin, V.G.; Hellerman, L. Mitochondrial monoamine oxidase. I. Purification and characterization of the bovine kidney enzyme (1967), J. Biol. Chem., 242, 4230-4238.
[Newton-Vinson 2000] Newton-Vinson, P.; Hubalek, F.; Edmondson, D.E. High-level expression of human liver monoamine oxidase B in Pichia pastoris (2000), Protein Expr. Purif., 20, 334-345.
[Veryovkina 1972] Veryovkina, L.V.; Samed, M.M.A.; Gorkin, V.Z. Mitochondrial monoamine oxidase of rat liver: reversible qualitative alterations in catalytic properties (1972), Biochim. Biophys. Acta, 258, 56-70.
[Tipton 1971] Tipton, K.F.; Spires, I.P.C. The kinetics of phenethylhydrazine oxidation by monoamine oxidase (1971), Biochem. J., 125, 521-524.
[McCauley 1978] McCauley, R. Properties of a monoamine oxidase from rat liver mitochondrial outer membranes (1978), Arch. Biochem. Biophys., 189, 8-13.
[Balsa 1989] Balsa, M.D.; Gomez, N.; Unzeta, M. Characterization of monoamine oxidase activity present in human granulocytes and lymphocytes (1989), Biochim. Biophys. Acta, 992, 140-144.
[Dugal 1977] Dugal, B.S. Localization, purification and substrate specificity of monoamine oxidase (1977), Biochim. Biophys. Acta, 480, 56-69.
[Gottowik 1993] Gottowik, J.; Cesura, A.M.; Malherbe, P.; Lang, G.; Da Prada, M. Characterization of wild-type and mutant forms of human monoamine oxidase A and B expressed in a mammalian cell line (1993), FEBS Lett., 317, 152-156.
[Kuttab 1994] Kuttab, S.; Kalgutkar, A.; Castagnoli, N.Jr. Mechanistic studies on the monoamine oxidase B catalyzed oxidation of 1,4-disubstituted tetrahydropyridines (1994), Chem. Res. Toxicol., 7, 740-744.
[Hirashiki 1995] Hirashiki, I.; Ogata, F.; Ito, A. Rat monoamine oxidase B expressed in Escherichia coli has a covalently-bound FAD (1995), Biochem. Mol. Biol. Int., 37, 39-44.
[Hiro 1996] Hiro, I.; Tsugeno, Y.; Hirashiki, I.; Ogata, F.; Ito, A. Characterization of rat monoamine oxidase A with noncovalently-bound FAD expressed in yeast cells (1996), J. Biochem., 120, 759-765.
[Herraiz 2005] Herraiz, T.; Chaparro, C. Human monoamine oxidase is inhibited by tobacco smoke: beta-carboline alkaloids act as potent and reversible inhibitors (2005), Biochem. Biophys. Res. Commun., 326, 378-386.
[Ramsay 2002] Ramsay, R.R.; Hunter, D.J. Inhibitors alter the spectrum and redox properties of monoamine oxidase A (2002), Biochim. Biophys. Acta, 1601, 178-184.
[Ucar 2002] Ucar, G. Substrate specificities of monoamine oxidase isoforms (2002), FABAD J. Pharm. Sci., 27, 149-156.
[Guimaraes 2003] Guimaraes, J.T.; Vindis, C.; Soares-da-Silva, P.; Parini, A. Differential substrate specificity of monoamine oxidase in the rat heart and renal cortex (2003), Life Sci., 73, 955-967.
[Binda 2003] Binda, C.; Li, M.; Hubalek, F.; Restelli, N.; Edmondson, D.E.; Mattevi, A. Insights into the mode of inhibition of human mitochondrial monoamine oxidase B from high-resolution crystal structures (2003), Proc. Natl. Acad. Sci. USA, 100, 9750-9755.
[Li 2006] Li, M.; Binda, C.; Mattevi, A.; Edmondson, D.E. Functional role of the "aromatic cage" in human monoamine oxidase B: structures and catalytic properties of Tyr435 mutant proteins (2006), Biochemistry, 45, 4775-4784.
[Ochiai 2006] Ochiai, Y.; Itoh, K.; Sakurai, E.; Adachi, M.; Tanaka, Y. Substrate selectivity of monoamine oxidase A, monoamine oxidase B, diamine oxidase, and semicarbazide-sensitive amine oxidase in COS-1 expression systems (2006), Biol. Pharm. Bull., 29, 2362-2366.
[Tao 2005] Tao, G.; Irie, Y.; Li, D.J.; Keung, W.M. Eugenol and its structural analogs inhibit monoamine oxidase A and exhibit antidepressant-like activity (2005), Bioorg. Med. Chem., 13, 4777-4788.
[Toprakci 2005] Toprakci, M.; Yelekci, K. Docking studies on monoamine oxidase-B inhibitors: estimation of inhibition constants (K(i)) of a series of experimentally tested compounds (2005), Bioorg. Med. Chem. Lett., 15, 4438-4446.
[Hubalek 2005] Hubalek, F.; Binda, C.; Khalil, A.; Li, M.; Mattevi, A.; Castagnoli, N.; Edmondson, D.E. Demonstration of isoleucine 199 as a structural determinant for the selective inhibition of human monoamine oxidase B by specific reversible inhibitors (2005), J. Biol. Chem., 280, 15761-15766.
[Herraiz 2006] Herraiz, T.; Chaparro, C. Human monoamine oxidase enzyme inhibition by coffee and beta-carbolines norharman and harman isolated from coffee (2006), Life Sci., 78, 795-802.
[Bortolato 2008] Bortolato, M.; Chen, K.; Shih, J.C. Monoamine oxidase inactivation: From pathophysiology to therapeutics (2008), Adv. Drug Deliv. Rev., 60, 1527-1533.
[Palaska 2008] Palaska, E.; Aydin, F.; Ucar, G.; Erol, D. Synthesis and monoamine oxidase inhibitory activities of 1-thiocarbamoyl-3,5-diphenyl-4,5-dihydro-1H-pyrazole derivatives (2008), Arch. Pharm., 341, 209-215.
[Guillem 2008] Guillem, K.; Vouillac, C.; Koob, G.F.; Cador, M.; Stinus, L. Monoamine oxidase inhibition dramatically prolongs the duration of nicotine withdrawal-induced place aversion (2008), Biol. Psychiatry, 63, 158-163.
[Gökhan-Kelekci 2007] Gökhan-Kelekci, N.; Yabanoglu, S.; Küepeli, E.; Salgin, U.; Özgen, O.; Ucar, G.; Ye?ilada, E.; Kendi, E.; Yesilada, A.; Bilgin, A.A. A new therapeutic approach in Alzheimer disease: some novel pyrazole derivatives as dual MAO-B inhibitors and antiinflammatory analgesics (2007), Bioorg. Med. Chem., 15, 5775-5786.
[Chen 2007] Chen, J.J.; Swope, D.M.; Dashtipour, K. Comprehensive review of rasagiline, a second-generation monoamine oxidase inhibitor, for the treatment of Parkinsons disease (2007), Clin. Ther., 29, 1825-1849.
[Dunkel 2008] Dunkel, P.; Gelain, A.; Barlocco, D.; Haider, N.; Gyires, K.; Sperlagh, B.; Magyar, K.; Maccioni, E.; Fadda, A.; Matyus, P. Semicarbazide-sensitive amine oxidase/vascular adhesion protein 1: recent developments concerning substrates and inhibitors of a promising therapeutic target (2008), Curr. Med. Chem., 15, 1827-1839.
[Izumi 2007] Izumi, T.; Iwamoto, N.; Kitaichi, Y.; Kato, A.; Inoue, T.; Koyama, T. Effects of co-administration of antidepressants and monoamine oxidase inhibitors on 5-HT-related behavior in rats (2007), Eur. J. Pharmacol., 565, 105-112.
[Herraiz 2007] Herraiz, T. Identification and occurrence of beta-carboline alkaloids in raisins and inhibition of monoamine oxidase (MAO) (2007), J. Agric. Food Chem., 55, 8534-8540.
[Olsen 2008] Olsen, H.T.; Stafford, G.I.; van Staden, J.; Christensen, S.B.; Jaeger, A.K. Isolation of the MAO-inhibitor naringenin from Mentha aquatica L (2008), J. Ethnopharmacol., 117, 500-502.
[Leonetti 2007] Leonetti, F.; Capaldi, C.; Pisani, L.; Nicolotti, O.; Muncipinto, G.; Stefanachi, A.; Cellamare, S.; Caccia, C.; Carotti, A. Solid-phase synthesis and insights into structure-activity relationships of safinamide analogues as potent and selective inhibitors of type B monoamine oxidase (2007), J. Med. Chem., 50, 4909-4916.
[Binda 2007] Binda, C.; Wang, J.; Pisani, L.; Caccia, C.; Carotti, A.; Salvati, P.; Edmondson, D.E.; Mattevi, A. Structures of human monoamine oxidase B complexes with selective noncovalent inhibitors: safinamide and coumarin analogs (2007), J. Med. Chem., 50, 5848-5852.
[La Regina 2007] La Regina, G.; Silvestri, R.; Artico, M.; Lavecchia, A.; Novellino, E.; Befani, O.; Turini, P.; Agostinelli, E. New pyrrole inhibitors of monoamine oxidase: synthesis, biological evaluation, and structural determinants of MAO-A and MAO-B selectivity (2007), J. Med. Chem., 50, 922-931.
[Cruz 2007] Cruz, F.; Edmondson, D.E. Kinetic properties of recombinant MAO-A on incorporation into phospholipid nanodisks (2007), J. Neural Transm., 114, 699-702.
[Sunal 2007] Sunal, S.G.; Yabanoglu, S.; Yesilada, A.; Ucar, G. Monoamine oxidase inhibitory activities of novel 3,4-dihydroquinolin-(1H)-2-one derivatives (2007), J. Neural Transm., 114, 717-719.
[Wang 2007] Wang, J.; Edmondson, D.E. Do monomeric vs dimeric forms of MAO-A make a difference? A direct comparison of the catalytic properties of rat and human MAO-As (2007), J. Neural Transm., 114, 721-724.
[Speiser 2008] Speiser, Z.; Fine, T.; Litinetsky, L.; Eliash, S.; Blaugrund, E.; Cohen, S. Differential behavioral syndrome evoked in the rats after multiple doses of SSRI fluoxetine with selective MAO inhibitors rasagiline or selegiline (2008), J. Neural Transm., 115, 107-116.
[Ramadan 2007] Ramadan, Z.B.; Wrang, M.L.; Tipton, K.F. Species differences in the selective inhibition of monoamine oxidase (1-methyl-2-phenylethyl)hydrazine and its potentiation by cyanide (2007), Neurochem. Res., 32, 1783-1790.
[MacKenzie 2008a] MacKenzie, E.M.; Grant, S.L.; Baker, G.B.; Wood, P.L. Phenelzine causes an increase in brain ornithine that is prevented by prior monoamine oxidase inhibition (2008), Neurochem. Res., 33, 430-436.
[Carpene 2007] Carpene, C.; Iffiu-Soltesz, Z.; Bour, S.; Prevot, D.; Valet, P. Reduction of fat deposition by combined inhibition of monoamine oxidases and semicarbazide-sensitive amine oxidases in obese Zucker rats (2007), Pharmacol. Res., 56, 522-530.
[Carpene 2008] Carpene, C.; Abello, V.; Iffiu-Soltesz, Z.; Mercier, N.; Feve, B.; Valet, P. Limitation of adipose tissue enlargement in rats chronically treated with semicarbazide-sensitive amine oxidase and monoamine oxidase inhibitors (2008), Pharmacol. Res., 57, 426-434.
[Culpepper 2008] Culpepper, L.; Kovalick, L.J. A review of the literature on the selegiline transdermal system: an effective and well-tolerated monoamine oxidase inhibitor for the treatment of depression (2008), Prim. Care Companion J. Clin. Psychiatry, 10, 25-30.
[Upadhyay 2008b] Upadhyay, A.K.; Edmondson, D.E. Characterization of detergent purified recombinant rat liver monoamine oxidase B expressed in Pichia pastoris (2008), Protein Expr. Purif., 59, 349-356.
[Lecht 2007] Lecht, S.; Haroutiunian, S.; Hoffman, A.; Lazarovici, P. Rasagiline - a novel MAO B inhibitor in Parkinsons disease therapy (2007), Ther. Clin. Risk Manag., 3, 467-474.
[Upadhyay 2008c] Upadhyay, A.K.; Borbat, P.P.; Wang, J.; Freed, J.H.; Edmondson, D.E. Determination of the oligomeric states of human and rat monoamine oxidases in the outer mitochondrial membrane and octyl beta-D-glucopyranoside micelles using pulsed dipolar electron spin resonance spectroscopy (2008), Biochemistry, 47, 1554-1566.
[Binda 2008] Binda, C.; Wang, J.; Li, M.; Hubalek, F.; Mattevi, A.; Edmondson, D.E. Structural and mechanistic studies of arylalkylhydrazine inhibition of human monoamine oxidases A and B (2008), Biochemistry, 47, 5616-5625.
[Upadhyay 2009] Upadhyay, A.K.; Edmondson, D.E. Development of spin-labeled pargyline analogues as specific inhibitors of human monoamine oxidases A and B (2009), Biochemistry, 48, 3928-3935.
[Gooden 2008] Gooden, D.M.; Schmidt, D.M.; Pollock, J.A.; Kabadi, A.M.; McCafferty, D.G. Facile synthesis of substituted trans-2-arylcyclopropylamine inhibitors of the human histone demethylase LSD1 and monoamine oxidases A and B (2008), Bioorg. Med. Chem. Lett., 18, 3047-3051.
[MacKenzie 2008b] MacKenzie, E.M.; Fassihi, A.; Davood, A.; Chen, Q.H.; Rauw, G.; Rauw, G.; Knaus, E.E.; Baker, G.B. N-Propynyl analogs of beta-phenylethylidenehydrazines: synthesis and evaluation of effects on glycine, GABA, and monoamine oxidase (2008), Bioorg. Med. Chem., 16, 8254-8263.
[Wang 2009a] Wang, J.; Harris, J.; Mousseau, D.D.; Edmondson, D.E. Mutagenic probes of the role of Ser209 on the cavity shaping loop of human monoamine oxidase A (2009), FEBS J., 276, 4569-4581.
[van Diermen 2009] van Diermen, D.; Marston, A.; Bravo, J.; Reist, M.; Carrupt, P.A.; Hostettmann, K. Monoamine oxidase inhibition by Rhodiola rosea L. roots (2009), J. Ethnopharmacol., 122, 397-401.
[Milczek 2008] Milczek, E.M.; Bonivento, D.; Binda, C.; Mattevi, A.; McDonald, I.A.; Edmondson, D.E. Structural and mechanistic studies of mofegiline inhibition of recombinant human monoamine oxidase B (2008), J. Med. Chem., 51, 8019-8026.
[Perez-Neri 2009] Perez-Neri, I.; Montes, S.; Rios, C. Inhibitory effect of dehydroepiandrosterone on brain monoamine oxidase activity: in vivo and in vitro studies (2009), Life Sci., 85, 652-656.
[Adjou 2008] Adjou, K.T.; Dilda, P.; Aumond, P.; Gueddari, S.; Deslys, J.P.; Dormont, D.; Seman, M. Increase of monoamine oxidase-B activity in the brain of scrapie-infected hamsters (2008), Neurochem. Int., 52, 1416-1421.
[Wang 2009b] Wang, J.; Edmondson, D.E. High-level expression and purification of rat monoamine oxidase A (MAO A) in Pichia pastoris: comparison with human MAO A (2009), Protein Expr. Purif., 70, 211-217.
[Edmondson 2009] Edmondson, D.E.; Binda, C.; Wang, J.; Upadhyay, A.K.; Mattevi, A. Molecular and mechanistic properties of the membrane-bound mitochondrial monoamine oxidases (2009), Biochemistry, 48, 4220-4230.
[Alcaro 2010] Alcaro, S.; Gaspar, A.; Ortuso, F.; Milhazes, N.; Orallo, F.; Uriarte, E.; Yanez, M.; Borges, F. Chromone-2- and -3-carboxylic acids inhibit differently monoamine oxidases A and B (2010), Bioorg. Med. Chem. Lett., 20, 2709-2712.
[Manley-King 2009] Manley-King, C.I.; TerreBlanche, G.; Castagnoli, N.; Bergh, J.J.; Petzer, J.P. Inhibition of monoamine oxidase B by N-methyl-2-phenylmaleimides (2009), Bioorg. Med. Chem., 17, 3104-3110.
[Goekhan-Kelekci 2009] Goekhan-Kelekci, N.; Simsek, O.O.; Ercan, A.; Yelekci, K.; Sahin, Z.S.; I?ik, S.; Ucar, G.; Bilgin, A.A. Synthesis and molecular modeling of some novel hexahydroindazole derivatives as potent monoamine oxidase inhibitors (2009), Bioorg. Med. Chem., 17, 6761-6772.
[Chimenti 2010a] Chimenti, F.; Secci, D.; Bolasco, A.; Chimenti, P.; Granese, A.; Carradori, S.; Maccioni, E.; Cardia, M.C.; Yanez, M.; Orallo, F.; Alcaro, S.; Ortuso, F.; Cirilli, R.; Ferretti, R.; Distinto, S.; Kirchmair, J.; Langer, T. Synthesis, semipreparative HPLC separation, biological evaluation, and 3D-QSAR of hydrazothiazole derivatives as human monoamine oxidase B inhibitors (2010), Bioorg. Med. Chem., 18, 5063-5070.
[Chimenti 2010b] Chimenti, F.; Bolasco, A.; Secci, D.; Chimenti, P.; Granese, A.; Carradori, S.; Yanez, M.; Orallo, F.; Ortuso, F.; Alcaro, S. Investigations on the 2-thiazolylhydrazyne scaffold: synthesis and molecular modeling of selective human monoamine oxidase inhibitors (2010), Bioorg. Med. Chem., 18, 5715-5723.
[Prins 2010] Prins, L.H.; Petzer, J.P.; Malan, S.F. Inhibition of monoamine oxidase by indole and benzofuran derivatives (2010), Eur. J. Med. Chem., 45, 4458-4466.
[Maccioni 2010] Maccioni, E.; Alcaro, S.; Orallo, F.; Cardia, M.C.; Distinto, S.; Costa, G.; Yanez, M.; Sanna, M.L.; Vigo, S.; Meleddu, R.; Secci, D. Synthesis of new 3-aryl-4,5-dihydropyrazole-1-carbothioamide derivatives. An investigation on their ability to inhibit monoamine oxidase (2010), Eur. J. Med. Chem., 45, 4490-4498.
[Herraiz 2010] Herraiz, T.; Gonzalez, D.; Ancin-Azpilicueta, C.; Aran, V.J.; Guillen, H. beta-Carboline alkaloids in Peganum harmala and inhibition of human monoamine oxidase (MAO) (2010), Food Chem. Toxicol., 48, 839-845.
[BRENDA reference 712076] BRENDA reference 712076 
[Goren 2010] Goren, T.; Adar, L.; Sasson, N.; Weiss, Y.M. Clinical pharmacology tyramine challenge study to determine the selectivity of the monoamine oxidase type B (MAO-B) inhibitor rasagiline (2010), J. Clin. Pharmacol., 50, 1420-1428.
[Chimenti 2009a] Chimenti, F.; Secci, D.; Bolasco, A.; Chimenti, P.; Bizzarri, B.; Granese, A.; Carradori, S.; Yanez, M.; Orallo, F.; Ortuso, F.; Alcaro, S. Synthesis, molecular modeling, and selective inhibitory activity against human monoamine oxidases of 3-carboxamido-7-substituted coumarins (2009), J. Med. Chem., 52, 1935-1942.
[Chimenti 2009b] Chimenti, F.; Fioravanti, R.; Bolasco, A.; Chimenti, P.; Secci, D.; Rossi, F.; Yanez, M.; Orallo, F.; Ortuso, F.; Alcaro, S. Chalcones: a valid scaffold for monoamine oxidases inhibitors (2009), J. Med. Chem., 52, 2818-2824.
[Dreiseitel 2009] Dreiseitel, A.; Korte, G.; Schreier, P.; Oehme, A.; Locher, S.; Domani, M.; Hajak, G.; Sand, P.G. Berry anthocyanins and their aglycons inhibit monoamine oxidases A and B (2009), Pharmacol. Res., 59, 306-311.
[McDonald 2010] McDonald, G.R.; Olivieri, A.; Ramsay, R.R.;, Holt, A. On the formation and nature of the imidazoline I2 binding site on human monoamine oxidase-B (2010), Pharmacol. Res., 62, 475-488.
[Wang 2011] Wang, J.; Edmondson, D.E. 2H kinetic isotope effects and pH dependence of catalysis as mechanistic probes of rat monoamine oxidase A: comparisons with the human enzyme (2011), Biochemistry, 50, 7710-7717.
[Cui 2013] Cui, Z.; Zhang, Y.; Inoue, H.; Yogo, S.; Hirasawa, E. Purification and molecular analysis of a monoamine oxidase isolated from Narcissus tazetta (2013), Biosci. Biotechnol. Biochem., 77, 1728-1733.
[Aldeco 2011] Aldeco, M.; Arslan, B.K.; Edmondson, D.E. Catalytic and inhibitor binding properties of zebrafish monoamine oxidase (zMAO): comparisons with human MAO A and MAO B (2011), Comp. Biochem. Physiol. B, 159, 78-83.
[Milczek 2011] Milczek, E.M.; Binda, C.; Rovida, S.; Mattevi, A.; Edmondson, D.E. The gating residues Ile199 and Tyr326 in human monoamine oxidase B function in substrate and inhibitor recognition (2011), FEBS J., 278, 4860-4869.
[Basova 2013a] Basova, I.; Yagodina, O. Reactivity of liver monoamine oxidase in the seal Phoca hispida ladogensis (2013), J. Evol. Biochem. Physiol., 49, 138-144.
[Pisani 2013] Pisani, L.; Barletta, M.; Soto-Otero, R.; Nicolotti, O.; Mendez-Alvarez, E.; Catto, M.; Introcaso, A.; Stefanachi, A.; Cellamare, S.; Altomare, C.; Carotti, A. Discovery, biological evaluation, and structure-activity and -selectivity relationships of 6'-substituted (E)-2-(benzofuran-3(2H)-ylidene)-N-methylacetamides, a novel class of potent and selective monoamine oxidase inhibitors (2013), J. Med. Chem., 56, 2651-2664.
[Mathew 2015] Mathew, B.; Mathew, G.E.; Ucar, G.; Baysal, I.; Suresh, J.; Vilapurathu, J.K.; Prakasan, A.; Suresh, J.K.; Thomas, A. Development of fluorinated methoxylated chalcones as selective monoamine oxidase-B inhibitors Synthesis, biochemistry and molecular docking studies (2015), Bioorg. Chem., 62, 22-29 .
[Sun 2013] Sun, Y.; Chen, J.; Chen, X.; Huang, L.; Li, X. Inhibition of cholinesterase and monoamine oxidase-B activity by tacrine-homoisoflavonoid hybrids (2013), Bioorg. Med. Chem., 21, 7406-7417 .
[Koc 2014] Koc, G.?.; Tan, O.U.; Ucar, G.; Yildirim, E.; Erol, K.; Palaska, E. Synthesis and monoamine oxidase inhibitory activities of some 3-(4-fluorophenyl)-5-aryl-n-substituted-4,5-dihydro-(1H)-pyrazole-1-carbothioamide derivatives (2014), Drug Res., 64, 591-598 .
[Tzvetkov 2017] Tzvetkov, N.T.; Stammler, H.G.; Neumann, B.; Hristova, S.; Antonov, L.; Gastreich, M. Crystal structures, binding interactions, and ADME evaluation of brain penetrant N-substituted indazole-5-carboxamides as subnanomolar, selective monoamine oxidase B and dual MAO-A/B inhibitors (2017), Eur. J. Med. Chem., 127, 470-492 .
[Bonaiuto 2013] Bonaiuto, E.; Milelli, A.; Cozza, G.; Tumiatti, V.; Marchetti, C.; Agostinelli, E.; Fimognari, C.; Hrelia, P.; Minarini, A.; Di Paolo, M.L. Novel polyamine analogues from substrates towards potential inhibitors of monoamine oxidases (2013), Eur. J. Med. Chem., 70, 88-101 .
[Basova 2013b] Basova, I.; Yagodina, O. Enzymologic characteristics of monoamine oxidase from liver of the skipjack tuna Katsuwonus pelamis (2013), J. Evol. Biochem. Physiol., 49, 562-569 .
[Basova 2015] Basova, I.; Basova, N.; Yagodina, O. Catalytic properties of liver monoamine oxidase in the chum salmon Oncorhynchus keta (2015), J. Evol. Biochem. Physiol., 51, 370-377 .
[Sampaio 2016] Sampaio, T.B.; Da Rocha, J.T.; Prigol, M.; Saraiva, R.A.; Nogara, P.F.; Stein, A.L.; da Rocha, J.B.; Zeni, G.; Nogueira, C.W. 4-Organoseleno-isoquinolines selectively and reversibly inhibit the cerebral monoamine oxidase B activity (2016), J. Mol. Neurosci., 59, 135-145 .
[Qhobosheane 2019] Qhobosheane, M.; Legoabe, L.; Petzer, A.; Petzer, J. The monoamine oxidase inhibition properties of C6-mono- and N3/C6-disubstituted derivatives of 4(3H)-quinazolinone (2019), Bioorg. Chem., 85, 60-65 .
[Cheng 2019] Cheng, K.; Li, S.; Lv, X.; Tian, Y.; Kong, H.; Huang, X.; Duan, Y.; Han, J.; Xie, Z.; Liao, C. Design, synthesis and biological evaluation of novel human monoamine oxidase B inhibitors based on a fragment in an X-ray crystal structure (2019), Bioorg. Med. Chem. Lett., 29, 1012-1018 .
[Chirkova 2018] Chirkova, Z.; Kabanova, M.; Filimonov, S.; Abramov, I.; Petzer, A.; Engelbrecht, I.; Petzer, J.; Yu Suponitsky, K.; Veselovsky, A. An investigation of the monoamine oxidase inhibition properties of pyrrolo[3,4-f]indole-5,7-dione and indole-5,6-dicarbonitrile derivatives (2018), Drug Dev. Res., 79, 81-93 .
[Ramsay 2018] Ramsay, R.; Albreht, A. Kinetics, mechanism, and inhibition of monoamine oxidase (2018), J. Neural Transm., 125, 1659-1683 .